MNXR179713: phytoene dehydrogenase, chloroplast / phytoene desaturase (PDS)

Reaction: all-trans-phytofluene = zeta-Carotene
Not balanced or not checked.
Compounds:
- all-trans-phytofluene (MNXM1364456; chebi:28129), C40H62, charge 0, SMILES CC(C)=CCC/C(C)=C/CC/C(C)=C/C=C/C(C)=C/C=C/C=C(\C)CC/C=C(\C)CC/C=C(\C)CCC=C(C)C
- zeta-Carotene (MNXM726186; seedM:cpd29834)
EC numbers: 1.14.99.-

The same reaction in each source database:
- ModelSEED rxn31261 (phytoene dehydrogenase, chloroplast / phytoene desaturase (PDS); R_R04787_c; phytoene dehydrogenase, phytoene desaturase (PDS)): Phytofluene = zeta-Carotene
